HrcA - Alteromonadales
Alteromonadales, RegPrecise 3

Biological process: Heat shock response
Effector: Heat shock
Regulator family: HrcA
Regulator type: Transcription factor
Regulation mode: repressor
Genomes: Pseudoalteromonas tunicata D2 (1 genes); Pseudoalteromonas haloplanktis TAC125 (1 genes)
Most common sites: TTAGCACTCTCGATAAAAGAGTGCTAA, TTAGCACTCTTAGGTAAAGAGTGCTAA

Regulated gene orthologs, most conserved first:
- rpoH (Heat shock response RNA polymerase sigma factor RpoH (Sigma 32)): 2 of 2 genomes (PTD2_13624, PSHAa0357)
